4-nitrobenzoic acid
Oryctolagus cuniculus, Comparative Toxicogenomics Database, MeSH C008629

4-nitrobenzoic acid results in decreased activity of protein:
- MAOB (PMID 6814441)
